[125I][Tyr4]bombesin
Type: peptide

Targets:
BB1 receptor [NMBR] (agonist, full agonist; human)
BB2 receptor [GRPR] (agonist, full agonist; pKd 8.2; human; PMID 7838118)